Pathway figure: Hypothetical tescalcin- and CSN-mediated signaling pathway
Paper: Regulation of Cop9 signalosome activity by the EF-hand Ca2+-binding protein tescalcin. Konstantin Levay, et al. J Cell Sci. 2014 Jun 1;127(11):2448-2459. PMC4038942, F7
Automatic matches of the figure's words to Homo sapiens gene names (unchecked): TESC, JUN, TP53, COPS4

Caption: Hypothetical tescalcin- and CSN-mediated signaling pathway. Representation of the molecular events that are associated with tescalcin and the CSN complex. Tescalcin is upregulated in response to MAP–ERK activation (). A direct, Ca2+-mediated interaction with CSN4 inhibits the CSN-mediated regulation of the SCF E3 ubiquitin ligase. In the process of differentiation, an increase in Cul1 neddylation leads to stabilization of p27kip1 and other cell cycle regulators, and cell cycle arrest. Tescalcin can also regulate expression of p53, c-Jun and other transcription factors through regulation of their transcription and, possibly, other currently unknown mechanisms (see text for details).
